CDC37-HSP90AB1-LRRK2 complex
Homo sapiens, CORUM

HSP90 and CDC37 do not serve as substrate for LRRK2 kinase but associates as chaperones participating in maintenance of proper folding of the kinase. Since the authors did not specify HSP90, we used HSP90AB1.

Synonyms: HSP90-CDC37-LRRK2 complex
Functions: intracellular signal transduction; regulation of protein kinase activity
Cell line: HEK 293 cells
Purification: tandem affinity purification
Reference: PMID 16321986

Subunits (3):
- CDC37 (cell division cycle 37, HSP90 cochaperone): Hsp90 co-chaperone Cdc37
- HSP90AB1 (heat shock protein 90 alpha family class B member 1): Heat shock protein HSP 90-beta
- LRRK2 (leucine rich repeat kinase 2): Leucine-rich repeat serine/threonine-protein kinase 2
